A KEGG ortholog group

Functional classification:
* KEGG Orthology (KO) > Brite Hierarchies > Protein families: metabolism > Polyketide biosynthesis proteins
* Polyketide biosynthesis proteins > Nonribosomal peptide synthetase (NRPS) > Linear NRPS > Linear gramicidin synthetase

The ortholog described above: linear gramicidin synthase LgrB
KEGG ortholog K28601
Symbol: lgrB

Cross-references:
* COG: COG1020

References:
* Kessler N et al. The linear pentadecapeptide gramicidin is assembled by four multimodular nonribosomal peptide synthetases that comprise 16 modules with 56 catalytic  domains. J Biol Chem 279:7413-9 (2004) doi:10.1074/jbc.M309658200
